Organisms with evidence: Methanocaldococcus jannaschii, Escherichia coli str. K-12 substr. MG1655, Marinomonas mediterranea MMB-1, Hormoscilla spongeliae SP12, Synechocystis sp. PCC 6803, Mycobacterium tuberculosis variant bovis, Pseudoalteromonas luteoviolacea 2ta16, Mycobacterium tuberculosis H37Rv, Mycobacterium tuberculosis variant bovis AF2122/97, Mycobacterium marinum
Source: MetaCyc
The source copy stores no step order; order and directions below are inferred from shared metabolites.

Reactions in order:
1. chorismate => 4-hydroxybenzoate + pyruvate (EC 4.1.3.40)
   enzyme: chorismate lyase [Methanocaldococcus jannaschii], encoded by MJ0807
   enzyme: chorismate lyase, gene not recorded
   enzyme: chorismate lyase [Escherichia coli], encoded by ubiC (b4039); inhibited by 3-(carboxymethylaminomethyl)-4-hydroxybenzoate (competitive), 4-hydroxybenzaldehyde (competitive), vanillate (competitive), 4-hydroxybenzoate (competitive); located in cytosol
   enzyme: chorismate lyase [Marinomonas mediterranea MMB-1], encoded by bmp6 (F2K0Z1)
   enzyme: chorismate lyase [Hormoscilla spongeliae SP12], encoded by bmp6 (A0A1S6M1P0)
   enzyme: chorismate lyase [Synechocystis sp. PCC 6803], encoded by sll1797 (P73322)
   enzyme: chorismate lyase [Mycobacterium bovis], encoded by Mb2973c (BQ2027_MB2973C)
   enzyme: chorismate lyase [Pseudoalteromonas luteoviolacea 2ta16], encoded by bmp6 (V4HSG8)
   enzyme: chorismate lyase [Mycobacterium tuberculosis], encoded by Rv2949c
2. 4-hydroxybenzoate + ATP + H+ => 4-hydroxybenzoyl-adenylate + diphosphate
   enzyme: 4-hydroxybenzate adenylase [Mycobacterium bovis], encoded by fadD22 (BQ2027_MB2972C)
3. 4-hydroxybenzoyl-[4-hydroxyphenylalkanoate synthase] + 8 malonyl-CoA + 16 NADPH + 24 H+ => 17-(4-hydroxyphenyl)heptadecanoyl-[4-hydroxyphenylalkanoate synthase] + 8 coenzyme A + 8 CO2 + 16 NADP+ + 8 H2O (EC 2.3.1.261)
   enzyme: 17-(4-hydroxyphenyl)heptadecanoate synthase [Mycobacterium bovis], encoded by pks15/1 (BQ2027_MB2971C)
   follows step 5
4. 17-(4-hydroxyphenyl)heptadecanoyl-[4-hydroxyphenylalkanoate synthase] + H2O => 17-(4-hydroxyphenyl)heptadecanoate + a holo-[4-hydroxyphenylalkanoate synthase] + H+ (EC 3.1.2.M1)
   enzyme: 17-(4-hydroxyphenyl)heptadecanoyl-[PKS15/1] thioesterase [Mycobacterium marinum], encoded by tesA (MMAR_1778)
5. 4-hydroxybenzoyl-adenylate + a holo-[4-hydroxyphenylalkanoate synthase] => 4-hydroxybenzoyl-[4-hydroxyphenylalkanoate synthase] + AMP + H+
   enzyme: 4-hydroxybenzate adenylase [Mycobacterium bovis], encoded by fadD22 (BQ2027_MB2972C)
   follows step 2, 7
6. 4-hydroxybenzoyl-[4-hydroxyphenylalkanoate synthase] + 9 malonyl-CoA + 18 NADPH + 27 H+ => 19-(4-hydroxyphenyl)nonadecanoyl-[4-hydroxyphenylalkanoate synthase] + 9 coenzyme A + 9 CO2 + 18 NADP+ + 9 H2O (EC 2.3.1.261)
   enzyme: 19-(4-hydroxyphenyl)nonadecanoate synthase [Mycobacterium bovis], encoded by pks15/1 (BQ2027_MB2971C)
7. 19-(4-hydroxyphenyl)nonadecanoyl-[4-hydroxyphenylalkanoate synthase] + H2O => 19-(4-hydroxyphenyl)nonadecanoate + a holo-[4-hydroxyphenylalkanoate synthase] + H+ (EC 3.1.2.M1)
   enzyme: 19-(4-hydroxyphenyl)nonadecanoyl-[PKS15/1] thioesterase [Mycobacterium marinum], encoded by tesA (MMAR_1778)
8. ATP + 19-(4-hydroxyphenyl)nonadecanoate + H+ => diphosphate + 19-(4-hydroxyphenyl)nonadecanoyl adenylate
   enzyme: 4-hydroxyphenylalkanoate adenylase [Mycobacterium bovis], encoded by fadD29 (BQ2027_MB2974C)
9. ATP + 17-(4-hydroxyphenyl)heptadecanoate + H+ => diphosphate + 17-(4-hydroxyphenyl)heptadecanoyl adenylate
   enzyme: 4-hydroxyphenylalkanoate adenylase [Mycobacterium bovis], encoded by fadD29 (BQ2027_MB2974C)
   follows step 4
10. 17-(4-hydroxyphenyl)heptadecanoyl adenylate + a holo-[(phenol)carboxyphthiodiolenone synthase] => a 17-(4-hydroxyphenyl)heptadecanoyl-[(phenol)carboxyphthiodiolenone synthase] + AMP + H+
   enzyme: 4-hydroxyphenylalkanoate adenylase [Mycobacterium bovis], encoded by fadD29 (BQ2027_MB2974C)
   follows step 12, 15
11. a 17-(4-hydroxyphenyl)heptadecanoyl-[(phenol)carboxyphthiodiolenone synthase] + 3 malonyl-CoA + 2 (S)-methylmalonyl-CoA + 5 NADPH + 10 H+ => a C35-phenolcarboxyphthiodiolenone-[(phenol)carboxyphthiodiolenone synthase] + 5 CO2 + 5 coenzyme A + 5 NADP+ + 2 H2O (EC 2.3.1.292)
   enzyme: C35-phenolphthiodiolenone synthase [Mycobacterium bovis], encoded by ppsE (BQ2027_MB2960) + ppsD (BQ2027_MB2959) + ppsC (BQ2027_MB2958) + ppsB (BQ2027_MB2957) + ppsA (BQ2027_MB2956)
12. a C35-phenolcarboxyphthiodiolenone-[(phenol)carboxyphthiodiolenone synthase] + H2O => C35-phenolcarboxyphthiodiolenone + a holo-[(phenol)carboxyphthiodiolenone synthase] + H+ (EC 3.1.2.M1)
   enzyme: C35-phenolcarboxyphthiodiolenone A-[phthiodiolenone synthase] thioesterase [Mycobacterium marinum], encoded by tesA (MMAR_1778)
13. 19-(4-hydroxyphenyl)nonadecanoyl adenylate + a holo-[(phenol)carboxyphthiodiolenone synthase] => a 19-(4-hydroxyphenyl)-nonadecanoyl-[(phenol)carboxyphthiodiolenone synthase] + AMP + H+
   enzyme: 4-hydroxyphenylalkanoate adenylase [Mycobacterium bovis], encoded by fadD29 (BQ2027_MB2974C)
   follows step 8, 15
14. a 19-(4-hydroxyphenyl)-nonadecanoyl-[(phenol)carboxyphthiodiolenone synthase] + 3 malonyl-CoA + 2 (S)-methylmalonyl-CoA + 5 NADPH + 10 H+ => a C37-phenolcarboxyphthiodiolenone-[(phenol)carboxyphthiodiolenone synthase] + 5 CO2 + 5 coenzyme A + 5 NADP+ + 2 H2O (EC 2.3.1.292)
   enzyme: C37-phenolphthiodiolenone synthase [Mycobacterium bovis], encoded by ppsE (BQ2027_MB2960) + ppsD (BQ2027_MB2959) + ppsC (BQ2027_MB2958) + ppsB (BQ2027_MB2957) + ppsA (BQ2027_MB2956)
15. a C37-phenolcarboxyphthiodiolenone-[(phenol)carboxyphthiodiolenone synthase] + H2O => C37-phenolcarboxyphthiodiolenone + a holo-[(phenol)carboxyphthiodiolenone synthase] + H+ (EC 3.1.2.M1)
   enzyme: C37-phenolcarboxyphthiodiolenone A-[(phenol)carboxyphthiodiolenone synthase] thioesterase [Mycobacterium marinum], encoded by tesA (MMAR_1778)
16. C37-phenolcarboxyphthiodiolenone + H+ => C36-phenolphthiodiolenone A + CO2 (EC 4.1.1.M4)
   no enzyme is linked to this step in the database
17. C36-phenolphthiodiolenone A + NADPH + H+ => C36-phenolphthiodiolone A + NADP+ (EC 1.1.1.M10)
   enzyme: C36-phenolphthiodiolenone A reductase [Mycobacterium bovis], encoded by Mb2977 (BQ2027_MB2977)
   enzyme: C36-phenolphthiodiolenone A reductase [Mycobacterium tuberculosis], encoded by Rv2953
18. C36-phenolphthiodiolone A + NADPH + H+ => C36-phenolphthiotriol A + NADP+ (EC 1.1.1.M11)
   enzyme: phenolphthiodiolone ketoreductase ((phenol)phthiodiolone ketoreductase), gene not recorded
19. S-adenosyl-L-methionine + C36-phenolphthiotriol A => C37-phenolphthiocerol A + S-adenosyl-L-homocysteine + H+ (EC 2.1.1.M12)
   enzyme: phenolphthiotriol methyltransferase ((phenol)phthiotriol methyltransferase), gene not recorded
20. C35-phenolcarboxyphthiodiolenone + H+ => C34-phenolphthiodiolenone A + CO2 (EC 4.1.1.M4)
   no enzyme is linked to this step in the database
   follows step 12
21. C34-phenolphthiodiolenone A + NADPH + H+ => C34-phenolphthiodiolone A + NADP+ (EC 1.1.1.M10)
   enzyme: C34-phenolphthiodiolenone A reductase [Mycobacterium bovis], encoded by Mb2977 (BQ2027_MB2977)
22. C34-phenolphthiodiolone A + NADPH + H+ => C34-phenolphthiotriol A + NADP+ (EC 1.1.1.M11)
   enzyme: C34-phenolphthiodiolone ketoreductase [Mycobacterium bovis], encoded by Mb2975c (BQ2027_MB2975C)
   enzyme: C34-phenolphthiodiolone ketoreductase [Mycobacterium marinum], encoded by MMAR_1758 (B2HIL3)
23. S-adenosyl-L-methionine + C34-phenolphthiotriol A => C35-phenolphthiocerol A + S-adenosyl-L-homocysteine + H+ (EC 2.1.1.M12)
   enzyme: C34-phenolphthiotriol methyltransferase [Mycobacterium tuberculosis], encoded by Rv2952
   enzyme: C34-phenolphthiotriol methyltransferase [Mycobacterium bovis], encoded by Mb2976 (BQ2027_MB2976)

Genes (21): MJ0807, ubiC, bmp6, sll1797, Mb2973c, Rv2949c, fadD22, pks15/1, tesA, fadD29, ppsE, ppsD, ppsC, ppsB, ppsA, Mb2977, Rv2953, Mb2975c, MMAR_1758, Rv2952, Mb2976

Pathway name: phenolphthiocerol biosynthesis

Identifier: PWY-7742
Pathway class: Fatty Acid and Lipid Biosynthesis
Expected taxonomic range: Mycobacteriaceae; Nocardiaceae
